microRNA: hsa-miR-1180-3p
Species: Homo sapiens
Database: DIANA-TarBase

Experimentally supported targets (10):
C6orf62, RPL19, ETS1, H2BC12, ZBED8L, ZCCHC14, IER5, TARS1, NAT10, MKNK2
